LOG1 (SGD:S000003591)
GO-CAM causal activity model. Organism: Saccharomyces cerevisiae S288C.

Annotated activities:
- LOG1 has no recorded molecular function [GO_REF:0000015]
- LOG1 acts in response to purine-containing compound [PMID 15932646]
Other statements:
- LOG1 (located in cytoplasm) [PMID 14562095]
- LOG1 (located in nucleus) [PMID 14562095]